Organism: Mus musculus
Source: miRTarBase
Content: experimentally tested microRNA to target interactions; genes are those of the organism named

Weak evidence from HITS-CLIP, PMID 21258322 (51):
2310030G06Rik, Aak1, Ackr3, Airim, Akr1d1, Anapc16, Ankrd28, B4galt6, Casp8, Cd300a, Cd8b1, Chrnb4, Cnih4, Commd7, Cpm, Dbt, Dennd4c, Ggps1, Glrx2, Glyctk, Gmip, Gnal, H2-T24, Heatr5a, Idi2,
Ifngr2, Il1rl1, Ints6, Iws1, Llph, Pigh, Ppp1r16b, Psmb11, Ran, Rapgef4, Rprd1a, Rragd, Slc12a8, Slc35d2, Tcaim, Tmem151a, Tmem278, Tmem69, Tnfsf10, Trp53rkb, Ubxn2a, Urb2, Uvssa, Ybey, Zbtb9,
Zfp329

Weak evidence from HITS-CLIP, PMID 23142080 (1):
- Limd1 (LIM domains containing 1)

Weak evidence from HITS-CLIP, PMID 25083871 (6):
Adam19, Neu3, Nsd2, Ptcd1, Rnf150, S1pr3

microRNA: mmu-miR-3471
